Relations of Homo sapiens DNAJB5-DT in Comparative Toxicogenomics Database, through Pathway Commons

DNAJB5-DT is affected by S-(1,2-dichlorovinyl)-L-cysteine [PMID 35811015]; aristolochic acid A [PMID 33212167]; lipopolysaccharide [PMID 35811015]; methylisothiazolinone [PMID 31629900].